Organism: Trichophyton interdigitale MR816
Specific function: Pleiotropic ABC efflux transporter that may be involved in the modulation susceptibility to a wide range of unrelated cytotoxic compounds, including terbinafine, 4-nitroquinoline N-oxide, and ethidium bromide (PubMed:16849730). May play a role in pathogenicity (PubMed:19141731).
Domains: ABC_tran (PF00005), ABC_membrane (PF00664)

## Associated metabolites
4-Nitroquinoline; 4-Nitroquinoline N-oxide

## Gene Ontology
Cellular component: plasma membrane; integral to membrane
Molecular function: ATPase-coupled transmembrane transporter activity; ATP binding

## References
PMID 29467168, PMID 27121717, PMID 16849730, PMID 17425668, PMID 19141731

Protein: ABC multidrug transporter MDR2 (gene MDR2, UniProt A0A059JJ46, HMDBP12317); also called Multidrug resistance protein 2